CSAG1: innate immunity interactions
Curated in InnateDB. Organism: Homo sapiens.

APP interacts with CSAG1 (physical association). protein array, PMID 21832049
Phosphorylation of CSAG1 by SRPK1 (phosphorylation reaction; SRPK1 as enzyme, CSAG1 as enzyme target). protein kinase assay, PMID 23602568